Myo1e (MGI:MGI:106621)
GO-CAM causal activity model. Organism: Mus musculus.

Annotated activities:
- Myo1e acts causally upstream of or within excretion [mutant phenotype: PMID 17143286]
- Myo1e acts causally upstream of or within vasculogenesis [mutant phenotype: PMID 17143286]
- Myo1e acts causally upstream of or within post-embryonic hemopoiesis [mutant phenotype: PMID 17143286]
- Myo1e acts causally upstream of or within hemopoiesis [mutant phenotype: PMID 17143286]
- Myo1e acts causally upstream of or within platelet-derived growth factor receptor signaling pathway [mutant phenotype: PMID 17143286]
- Myo1e acts causally upstream of or within in utero embryonic development [mutant phenotype: PMID 17143286]
- Myo1e acts causally upstream of or within kidney development (results in development of metanephros) [mutant phenotype: PMID 17143286]